Regulog: YdcR - Shewanellaceae
Species: Shewanellaceae
Database: RegPrecise 3
Regulator family: GntR/MocR
Regulator type: Transcription factor
Genomes: Shewanella sp MR-7 (2 genes); Shewanella sp ANA-3 (2 genes); Shewanella putrefaciens CN-32 (2 genes); Shewanella baltica OS155 (2 genes); Shewanella sp W3-18-1 (2 genes)
Most common sites: ATCTGTTATAGCTAA-(9)-TTCTGTATCTGTTAT, ATCTGTTATAGCCCA-(9)-TTCTGTGTCTGTTAT, ATCTGTTATAGCTCA-(9)-TTCTGTGTCTGTTAT

Regulated gene orthologs, most conserved first:
- PF01654 (Cytochrome d ubiquinol oxidase subunit I (EC 1.10.3.-)): 5 of 5 genomes (Shewmr7_0964, Shewana3_0928, Sputcn32_0930, Sbal_0914, Sputw3181_3246)
- PF02322 (Cytochrome d ubiquinol oxidase subunit II (EC 1.10.3.-)): 5 of 5 genomes (Shewmr7_0963, Shewana3_0927, Sputcn32_0929, Sbal_0913, Sputw3181_3247)
